Complex: Rpd3L complex
Organism: Saccharomyces cerevisiae S288C
Source: CYC2008 curated catalogue

Subunits:
1. ASH1
2. CTI6
3. DEP1
4. PHO23
5. RPD3
6. RXT2
7. RXT3
8. SAP30
9. SDS3
10. SIN3
11. UME1
12. UME6

Method: Affinity Capture-MS
References: PMID 16286007